Left side:
- a very long-chain fatty alcohol [very long-chain fatty alcohol]: CHEBI:197504; formula HOR, charge 0; SMILES *O
- a fatty acyl-CoA [fatty acyl-CoA(4−)]: CHEBI:77636; formula C22H31N7O17P3SR, charge -4; SMILES *C(=O)SCCNC(=O)CCNC(=O)[C@H](O)C(C)(C)COP(=O)([O-])OP(=O)([O-])OC[C@H]1O[C@@H](n2cnc3c(N)ncnc32)[C@H](O)[C@@H]1OP(=O)([O-])[O-]
Right side:
- a very-long-chain alcohol wax ester [very-long-chain alcohol wax ester]: CHEBI:235324; formula CO2R2, charge 0; SMILES *OC(*)=O
- CoA [coenzyme A(4−)]: CHEBI:57287; formula C21H32N7O16P3S, charge -4; SMILES CC(C)(COP(=O)([O-])OP(=O)([O-])OC[C@H]1O[C@@H](n2cnc3c(N)ncnc32)[C@H](O)[C@@H]1OP(=O)([O-])[O-])[C@@H](O)C(=O)NCCC(=O)NCCS
Reaction SMILES (left to right): *O.*C(=O)SCCNC(=O)CCNC(=O)[C@H](O)C(C)(C)COP(=O)([O-])OP(=O)([O-])OC[C@H]1O[C@@H](N2C=NC3=C2N=CN=C3N)[C@H](O)[C@@H]1OP(=O)([O-])[O-]>>*OC(*)=O.CC(C)(COP(=O)([O-])OP(=O)([O-])OC[C@H]1O[C@@H](N2C=NC3=C2N=CN=C3N)[C@H](O)[C@@H]1OP(=O)([O-])[O-])[C@@H](O)C(=O)NCCC(=O)NCCS
Status: approved, chemically balanced.

These participants make up RHEA:81823: a very long-chain fatty alcohol + a fatty acyl-CoA = a very-long-chain alcohol wax ester + CoA
Specific form of: a fatty alcohol + a fatty acyl-CoA = a wax ester + CoA (RHEA:85959)
General form of 5 reaction(s):
- eicosan-1-ol + hexadecanoyl-CoA = eicosyl hexadecanoate + CoA (RHEA:44116)
- tetracosan-1-ol + (9Z)-octadecenoyl-CoA = 1-O-tetracosyl (9Z)-octadecenoate + CoA (RHEA:81791)
- hexacosan-1-ol + (9Z)-octadecenoyl-CoA = 1-O-hexacosyl (9Z)-octadecenoate + CoA (RHEA:81795)
- 22-methyltricosan-1-ol + (9Z)-octadecenoyl-CoA = 1-O-22-methyltricosyl (9Z)-octadecenoate + CoA (RHEA:81815)
- 24-methylpentacosan-1-ol + (9Z)-octadecenoyl-CoA = 1-O-24-methylpentacosyl (9Z)-octadecenoate + CoA (RHEA:81819)
